A compound

[Properties]
* Formula: CH3O3SR

[Reactions]
* this compound + Reduced FMN + Oxygen <=> Aldehyde + FMN + Sulfite + H2O (R07210, EC 1.14.14.5)
* this compound + H2O + 2 Oxidized ferredoxin <=> Aldehyde + Sulfite + 2 Reduced ferredoxin (R13385, EC 1.97.1.13)
* this compound + 2 H2O + 4 Oxidized ferredoxin <=> Carboxylate + Sulfite + 4 Reduced ferredoxin + H+ (R13387, EC 1.97.1.13)

[Pathways]
* Sulfur metabolism (map00920)
* ABC transporters (map02010)

The compound described above: Alkanesulfonate
KEGG compound C15521
Also called: Aliphatic sulfonate

[Comment]
* Generic compound in reaction hierarchy

[Cross-references]
* PubChem: 17396513
* ChEBI: 62081
